isomenthone
Homo sapiens, Comparative Toxicogenomics Database, MeSH C575995

Isomenthone results in decreased activity of protein:
- TNF (PMID 22796318)

Interactions in context:
- isomenthone inhibits the reaction [TNF protein results in increased cleavage of and results in increased activity of CASP3 protein] (PMID 22796318)
- isomenthone inhibits the reaction [TNF protein results in increased cleavage of PARP1 protein] (PMID 22796318)
